Organism: Danio rerio
Source: iPTMnet
Note: the organism is that of the substrates

Substrates (phosphorylation sites) (1):
- fxr1 (FMR1 autosomal homolog 1): S447 (UniProt); PMID 20417602

Enzyme: PAK1
